Escherichia coli K-12 MG1655: enzymatic reactions outside pathways, EC 5.1

Source: EcoCyc

Reactions:
- (R)-NADPHX => (S)-NADPHX (EC 5.1.99.6; RXN-13142)
   enzyme: NADPHX epimerase, encoded by nnr (b4167); evidence: experimental, PMID 21994945
- (R)-NADHX => (S)-NADHX (EC 5.1.99.6; RXN-12752)
   enzyme: NADHX epimerase, encoded by nnr (b4167); evidence: experimental, PMID 21994945
- 7,8-dihydroneopterin <=> 7,8-dihydromonapterin (EC 5.1.99.8; RXN-10856)
   enzyme: dihydroneopterin epimerase, encoded by folB (b3058); Km 7,8-dihydroneopterin 45 µM; evidence: experimental, PMID 9651328. Note: Dihydroneopterin aldolase also catalyzes the epimizeration of dihydroneopterin at position 3' to produce dihydromonapterin, with similar rates in the forward and reverse directions [PMID 9651328].
- L-homoserine <=> D-homoserine (EC 5.1.1; RXN0-7285)
   enzyme: homoserine racemase, encoded by ygeA (b2840); Km D-homoserine 25100 µM, L-homoserine 171000 µM; kcat D-homoserine 0.0191667 /s, L-homoserine 0.130667 /s; evidence: experimental, PMID 28894939. Note: For all tested substrates, the catalytic activity of YgeA is less than 10% of that with homoserine [PMID 28894939].
- L-idarate <=> D-glucarate (EC 5.1.2; RXN0-5285)
   enzyme: L-idarate epimerase, encoded by gudD (b2787); Km D-glucarate 60 µM, L-idarate 16 µM; evidence: experimental, PMID 9772162, 11513584. Note: L-idarate is an unnatural diacid sugar and the GudD-catalyzed epimerization reaction is not considered physiologically relevant. The promiscuity of the GudD enzyme is assumed to be 'an in vitro accident' [PMID 15581566].
- N-acetyl-α-neuraminate <=> N-acetyl-β-neuraminate (EC 5.1.3.24; RXN0-5329)
   enzyme: N-acetylneuraminate mutarotase, encoded by nanM (b4310); evidence: experimental, PMID 18063573, 33895133
